Signaling by EGFR

Organism: Homo sapiens
Source: Reactome R-HSA-177929; GO: epidermal growth factor receptor signaling pathway (GO:0007173)

Parent pathway: Signaling by Receptor Tyrosine Kinases
Contains the pathways:
- SHC1 events in EGFR signaling
- GRB2 events in EGFR signaling
- EGFR interacts with phospholipase C-gamma
- EGFR downregulation
- GAB1 signalosome

The epidermal growth factor receptor (EGFR) is one member of the ERBB family of transmembrane glycoprotein tyrosine receptor kinases (RTK). Binding of EGFR to its ligands induces conformational change that unmasks the dimerization interface in the extracellular domain of EGFR, leading to receptor homo- or heterodimerization at the cell surface. Dimerization of the extracellular regions of EGFR triggers additional conformational change of the cytoplasmic EGFR regions, enabling the kinase domains of two EGFR molecules to achieve the catalytically active conformation. Ligand activated EGFR dimers trans-autophosphorylate on tyrosine residues in the cytoplasmic tail of the receptor. Phosphorylated tyrosines serve as binding sites for the recruitment of signal transducers and activators of intracellular substrates, which then stimulate intracellular signal transduction cascades that are involved in regulating cellular proliferation, differentiation, and survival. Recruitment of complexes containing GRB2 and SOS1 to phosphorylated EGFR dimers either directly, through phosphotyrosine residues that serve as GRB2 docking sites, or indirectly, through SHC1 recruitment, promotes GDP to GTP exchange on RAS, resulting in the activation of RAF/MAP kinase cascade. Binding of complexes of GRB2 and GAB1 to phosphorylated EGFR dimers leads to formation of the active PI3K complex, conversion of PIP2 into PIP3, and activation of AKT signaling. Phospholipase C-gamma1 (PLCG1) can also be recruited directly, through EGFR phosphotyrosine residues that serve as PLCG1 docking sites, which leads to PLCG1 phosphorylation by EGFR and activation of DAG and IP3 signaling. EGFR signaling is downregulated by the action of ubiquitin ligase CBL. CBL binds directly to the phosphorylated EGFR dimer through the phosphotyrosine Y1069 (i.e. Y1045 in the mature protein) in the C-tail of EGFR, and after CBL is phosphorylated by EGFR, it becomes active and ubiquitinates phosphorylated EGFR dimers, targeting them for degradation. Positive regulation of EGFR signaling by direct association of EGFR with accessory proteins such as AAMP and FAM83B is being investigated. For review of EGFR signaling, please refer to Carpenter 1999, Wells 1999, Schlessinger 2002, Herbst 2004, Avraham and Yarden, 2011, Bartel et al. 2016, Uribe et al. 2021, Keflee et al. 2022.
PMID: 12297041, 27221039, 10404636, 34206026, 15142631, 21252999, 10459005, 36191627

Steps in order:

1. Pro-EGF is cleaved to form mature EGF
Ligands of the epidermal growth factor receptor (EGFR) are shed from the plasma membrane by metalloproteases. Identification of the sheddases for EGFR ligands using mouse embryonic cells lacking candidate sheddases (a disintegrin and metalloprotease; ADAM) has revealed that ADAM10, -12 and -17 are the sheddases of the EGFR ligands in response to various shedding stimulants such as GPCR agonists, growth factors, cytokines, osmotic stress, wounding and phorbol ester. Among the EGFR ligands, heparin-binding EGF-like growth factor (HB-EGF), EGF and TGF-alpha are the best characterized.
Inputs: Pro-EGF [plasma membrane]
Outputs: EGF [extracellular region]
Catalysed by: ADAM:Zn2+ [plasma membrane], metalloendopeptidase activity (EC 3.4.24.-)
Where:
  ADAM:Zn2+ = complex of ADAM metalloprotease, Zn2+
  ADAM metalloprotease = any of ADAM10(214-748), ADAM12, ADAM17(215-824)
Followed by: step 2

2. EGFR binds EGF ligand
The prototypic receptor tyrosine kinase (RTK) EGFR is composed of 3 major domains; an extracellular domain linked via a single membrane-spanning domain to a cytoplasmic domain. EGF binds to the extracellular domain from where the signal is transmitted to the cytoplasmic domain.
Inputs: EGF-like ligands [extracellular region] + EGFR [plasma membrane]
Outputs: EGFR:EGF-like ligands [plasma membrane]
Negative regulators: LRIG1 [plasma membrane]
Where:
  EGF-like ligands = any of EGF, TGFA(40-89), AREG(101-187), EPGN(23-154), BTC(32-111), EREG(63-108), HBEGF(63-148)
  EGFR:EGF-like ligands = complex of EGF-like ligands, EGFR
PMID: 8639530
Followed by: step 4
Leads on, in another pathway, to: ERBB2 forms heterodimers with ligand-activated ERBB receptors: EGFR, ERBB3 and ERBB4 (in Signaling by ERBB2); ERBB4 forms heterodimers with EGFR (in Signaling by ERBB4)

3. AAMP binds EGFR
AAMP (Angio-associated migratory cell protein) binds to EGFR. The interaction involves the intracellular domain of EGFR. AAMP binding, through an unknown mechanism, promotes EGFR dimerization, trans-autophosphorylation and downstream signaling, leading to activation of ERKs (MAPK1 and MAPK3) and expression of cyclin D1 (CCND1). Downregulation of AAMP inhibits proliferation of a non-small cell lung cancer (NSCLC) cell line and increases its sensitivity to EGFR-targeted chemotherapeutic drugs, and it also inhibits tumorigenesis in a mouse model (Yao et al. 2019).
In addition to lung cancer, AAMP overexpression is linked with poor prognosis in breast cancer, where AAMP level positively correlates with tumor grade. AAMP is overexpressed in breast ductal carcinoma in situ (DCIS) with necrosis (Adeyinka et al. 2002).
Inputs: AAMP [cytosol] + EGFR [plasma membrane]
Outputs: EGFR:AAMP [plasma membrane]
Where:
  EGFR:AAMP = complex of AAMP, EGFR
PMID: 31075398, 12473591
Follows, from another pathway: AAMP gene expression is positively regulated by VEGF (in Signaling by VEGF)
Followed by: step 4

4. EGFR dimerization
EGF and other growth factors induce oligomerization of their specific receptors. Inactive EGFR monomers are in equilibrium with active EGFR dimers and binding of the EGF ligand stabilizes the active dimeric form.
AAMP binding to EGFR, through an unknown mechanism, promotes EGFR dimerization, trans-autophosphorylation and downstream signaling, leading to activation of ERKs (MAPK1 and MAPK3) and expression of cyclin D1 (CCND1) (Yao et al. 2019). Positive regulation of EGFR dimerization by AAMP was shown in the context of EGF-mediated activation of EGFR signaling (Yao et al. 2019). The effect of AAMP in the context of other natural EGFR agonists (TGFA, AREG, EPGN, BTC, EREG, and HBEGF) has not been examined, but is assumed to be qualitatively similar.
Inputs: 2 EGFR:EGF-like ligands
Outputs: EGF-like ligands:EGFR dimer
Compartment: plasma membrane
Positive regulators: EGFR:AAMP (active unit: AAMP)
Where:
  EGF-like ligands:EGFR dimer = complex of 2 EGFR:EGF-like ligands
PMID: 8639530, 31075398
Followed by: step 5, step 7
Leads on, in another pathway, to: Covalent tyrosine kinase inhibitors bind and inhibit wild-type EGF:EGFR dimers (in Inhibition of Signaling by Overexpressed EGFR)

5. Phosphorylation of EGFR by SRC kinase
Besides autophosphorylation, EGFR can become tyrosine-phosphorylated by the action of the proto-oncogene tyrosine-protein kinase, c-src. This Src homology 2 (SH2) domain-containing protein is one of many such proteins which bind to phosphorylated sites on EGFR to affect signal transmission into the cell.
Inputs: EGF-like ligands:EGFR dimer [plasma membrane] + 12 ATP [cytosol]
Outputs: 12 ADP [cytosol] + EGF-like ligands:p-6Y EGFR dimer [plasma membrane]
Catalysed by: SRC-1 [plasma membrane], protein tyrosine kinase activity (active unit: SRC-1) (EC 2.7.10.2)
Where:
  EGF-like ligands:p-6Y EGFR dimer = complex of 2 EGF-like ligands, 2 p-6Y-EGFR
  p-6Y-EGFR: with O4'-phospho-L-tyrosine at 1016, O4'-phospho-L-tyrosine at 1069, O4'-phospho-L-tyrosine at 1092, O4'-phospho-L-tyrosine at 1110, O4'-phospho-L-tyrosine at 1172, O4'-phospho-L-tyrosine at 1197
PMID: 8845374
Leads on, in another pathway, to: GRB2:GAB1 binds to phosphorylated EGFR (in GAB1 signalosome); Binding of CBL to EGFR (in EGFR downregulation); Phospholipase C-gamma1 binds to the activated EGF receptor (in EGFR interacts with phospholipase C-gamma); SHC1 binds to the phosphorylated EGF receptor:ligand complex (in SHC1 events in EGFR signaling); GRB2:SOS1 complex binds to EGF:EGFR complex (in GRB2 events in EGFR signaling); Localization of CBL:GRB2 to the membrane (in EGFR downregulation)

6. FAM83B, (FAM83A, FAM83D) bind EGFR
Both recombinant and endogenous EGFR and FAM83B form a complex. The lysine residue K230 of FAM83B, conserved in other FAM83 family members, including FAM83A and FAM83D, is needed for binding to EGFR and stimulation of EGFR signaling. Through a mechanism that has not been elucidated, FAM83B stimulates basal and EGF-induced EGFR trans-autophosphorylation but dissociates from autophosphorylated EGFR (Cipriano et al. 2014).
FAM83B overexpression stimulates activation of MAPK and mTOR signaling downstream of EGFR, and prolongs activating EGFR, AKT and MAPK phosphorylation, increasing resistance to EGFR-targeting tyrosine kinase inhibitors (TKIs) AG1478, erlotinib, and CL387785 (Cipriano et al. 2012).
FAM83A overexpression similarly increases resistance of EGFR to EGFR-targeting TKIs AG1478, lapatinib, and gefitinib. In EGF-treated cells, tyrosine phosphorylation of FAM83A is increased, plausibly directly by EGFR, but the physical interaction between FAM83A and EGFR has not been reported. Downstream of EGFR activation, FAM83A associates with CRAF and PIK3R1. EGF treatment is not needed for FAM83A to interact with CRAF and PIK3R1 when FAM83A is overexpressed (Lee et al. 2012).
FAM83A-AS1 lncRNA, which is known to increase FAM83A expression, positively regulates EGFR signaling (Zhao et al. 2022).
FAM83D is highly expressed in invasive epithelial ovarian cancer. FAM83D-overexpressing cells demonstrate increased tyrosine phosphorylation of EGFR, as well as increased activating phosphorylation of downstream effectors of EGFR such as CRAF, ERK1/2 (MAPK3/1), and AKT (Zhang et al. 2019), but the direct interaction of FAM83D and EGFR has not been reported.
FAM83A and FAM83D are annotated as candidate binding partners or EGFR.
Inputs: EGFR [plasma membrane] + FAM83B,(FAM83A, FAM83D) [cytosol]
Outputs: EGFR:FAM83B,(FAM83A, FAM83D) [plasma membrane]
Where:
  FAM83B,(FAM83A, FAM83D) = any of FAM83B (SACK1B), FAM83A (SACK1A), FAM83D (SACK1D)
  EGFR:FAM83B,(FAM83A, FAM83D) = complex of EGFR, FAM83B,(FAM83A, FAM83D)
PMID: 35635086, 22886302, 31037837, 22886303, 23912460
Followed by: step 7

7. EGFR autophosphorylation
The cytoplasmic domain of EGFR contains tyrosine, serine and threonine phosphorylation sites. Dimerization of EGFR activates its intrinsic protein kinase activity and results in autophosphorylation of 6 tyrosine residues in the cytoplasmic tail of EGFR. Tyrosine autophosphorylation is crucial for normal receptor signaling. Five of these tyrosine residues (Y1016 i.e. Y992 in the mature protein, Y1092 i.e. Y1068 in the mature protein, Y1110 i.e. Y1086 in the mature protein, Y1172 i.e. Y1148 in the mature protein and Y1197 i.e. Y1173 in the mature protein ) serve as specific binding sites for cytosolic target proteins involved in signal transmission, while the tyrosine residue Y1069 i.e. Y1045 in the mature protein is involved in recruitment of CBL ubiquitin ligase and downregulation of EGFR signaling through degradation of activated EGFR.
Binding of EGFR to FAM83B positively regulates both basal and EGF-induced trans-autophosphorylation of EGFR through an unknown mechanism. FAM83B is released from autophosphorylated EGFR (Cipriano et al. 2014). FAM83B positively regulates activation of AKT and MAPK signaling downstream of EGFR (Cipriano et al. 2012), consistent with its positive effect on EGFR trans-autophosphorylation. FAM83A positively regulates EGFR signaling, and may act as an EGFR effector as it is tyrosine phosphorylated upon EGFR activation and able to activate RAF and PI3K signaling (Lee et al. 2012). Direct binding of FAM83A to EGFR has not been reported, but the lysine residue K230 that is necessary for interaction of FAM83B with EGFR is conserved in FAM83A (Cipriano et al. 2014). FAM83A-AS1 lncRNA, known to increase FAM83A expression, positively regulates EGFR protein level (Zhao et al. 2022).
FAM83D, highly expressed in invasive epithelial ovarian cancer, positively regulates activating tyrosine phosphorylation of EGFR, as well as activating phosphorylation of EGFR downstream effectors CRAF, ERK1/2 (MAPK3/1), and AKT (Zhang et al. 2019). Direct binding of FAM83D to EGFR has not been reported, but the lysine residue K230 that is necessary for interaction of FAM83B with EGFR is conserved in FAM83D (Cipriano et al. 2014).
FAM83A and FAM83D are annotated as candidate binding partners or EGFR and as candidate positive regulators of EGFR trans-autophosphorylation.
Inputs: EGF-like ligands:EGFR dimer [plasma membrane] + 12 ATP [cytosol]
Outputs: 12 ADP [cytosol] + EGF-like ligands:p-6Y EGFR dimer [plasma membrane]
Catalysed by: EGF-like ligands:EGFR dimer [plasma membrane], protein tyrosine kinase activity (active unit: EGFR) (EC 2.7.10.2)
Positive regulators: EGFR:FAM83B,(FAM83A, FAM83D) [plasma membrane] (active unit: FAM83B,(FAM83A, FAM83D))
PMID: 35635086, 22886302, 2022652, 2543678, 22886303, 23912460, 1688559
Leads on, in another pathway, to: GRB2:GAB1 binds to phosphorylated EGFR (in GAB1 signalosome); Binding of CBL to EGFR (in EGFR downregulation); Phospholipase C-gamma1 binds to the activated EGF receptor (in EGFR interacts with phospholipase C-gamma); SHC1 binds to the phosphorylated EGF receptor:ligand complex (in SHC1 events in EGFR signaling); PTK2 binds activated EGFR (in Extra-nuclear estrogen signaling); GRB2:SOS1 complex binds to EGF:EGFR complex (in GRB2 events in EGFR signaling); Localization of CBL:GRB2 to the membrane (in EGFR downregulation); NOTCH3 binds activated EGFR (in NOTCH3 Activation and Transmission of Signal to the Nucleus)

Participating genes (sub-pathways included) (53): AAMP, ADAM10, ADAM12, ADAM17, AREG, ARHGEF7, BTC, CBL, CDC42, CSK, EGF, EGFR, EPGN, EPN1, EPS15, EPS15L1, EREG, GAB1, GRB2, HBEGF, HGS, HRAS, KRAS, LRIG1, NRAS, PAG1, PIK3CA, PIK3R1, PLCG1, PTPN11, PTPN12, PTPN3, PTPRK, PXN, RPS27A, SACK1A, SACK1B, SACK1D, SH3GL1, SH3GL2, SH3GL3, SH3KBP1, SHC1, SOS1, SPRY1, SPRY2, SRC, STAM, STAM2, TGFA, UBA52, UBB, UBC